BRDT
Type: protein
Organism: Homo sapiens
Identifier: Q58F21
Protein name: Bromodomain testis-specific protein

Curated causal relations that act on it:
1. H4C1 (Histone H4) up-regulates the activity of BRDT by relocalization; regulator modified by acetylation:Lys6;Lys9.
  Evidence (PMID 27991587; Homo sapiens): BRDT interacts with acetylated nucleosomes via its BD1 domain. Binding may be initiated through non-specific interactions with DNA, which allow BRDT to localize to chromatin. Specificity is generated through recognition of tandem acetylated lysine residues (K5ac/K8ac) on the histone H4 tail,
2. JQ1 (chemical) down-regulates the activity of BRDT by chemical inhibition.
  Evidence (PMID 20871596; in vitro): Enantiomerically pure (+)-JQ1 bound with a Kd of about 50 nM and 90 nM to the first and second bromodomains of BRD4, respectively (Fig. 1c, Supplementary Table 3). Comparable binding to both domains of BRD3 was observed, whereas the first bromodomains of BRDT and BRD2 revealed about 3-fold weaker binding. Here, we present a first, thoroughly characterized inhibitor of the BET-family of bromodomains.